Relations of Homo sapiens ANKH in Comparative Toxicogenomics Database, through Pathway Commons
Pathway Commons computed the links between genes from records about chemicals. Many just mean that two genes share a chemical or a treatment in the cited papers.

ANKH has its expression controlled by EGF [PMID 24758408]; NOG [PMID 27188386].
ANKH is affected by 17beta-estradiol [PMID 21185374, 24758408, 31614463, 32145629]; 17beta-hydroxy-5alpha-androstan-3-one [PMID 29581250]; 4,4'-sulfonyldiphenol [PMID 31601247]; 8-Br-cAMP [PMID 20147733]; Arsenic [PMID 25304211]; CGP 52608 [PMID 28238834]; Copper [PMID 20971185]; Dasatinib [PMID 20579391]; Lactic Acid [PMID 30851411]; N(alpha)-methyl-L-tryptophan [PMID 31054353]; S-(1,2-dichlorovinyl)-L-cysteine [PMID 35811015]; aflatoxin B1 [PMID 27153756, 30157460]; all-trans-retinoic acid [PMID 21934132, 33167477]; benzene [PMID 19162166]; benzo[a]pyrene [PMID 20064835, 27901495, 30157460]; benzo[a]pyrene diol epoxide I [PMID 19150397]; benzo[e]pyrene [PMID 30157460]; butanal [PMID 26079696]; cadmium atom [PMID 35301059]; calcitriol [PMID 21592394]; carbamazepine [PMID 25979313]; dorsomorphin [PMID 27188386]; doxorubicin [PMID 29803840]; entinostat [PMID 26272509, 27188386]; fulvestrant [PMID 31601247].
ANKH is affected by lipopolysaccharide [PMID 35811015]; methapyrilene [PMID 30157460]; methotrexate [PMID 17400583]; nickel sulfate [PMID 22714537]; ozone [PMID 26035830]; panobinostat [PMID 26272509, 27188386]; paracetamol [PMID 21420995, 22230336, 26690555, 33387578]; propanal [PMID 26079696]; quercetin [PMID 18095365, 21632981]; silicon dioxide [PMID 25895662]; silver molecular entity [PMID 29703973]; sulforaphane [PMID 31838189]; testosterone [PMID 21592394]; trichostatin A [PMID 24935251, 26272509, 27188386]; valproic acid [PMID 23179753, 24383497, 24935251, 25979313, 26272509, 27188386 and 2 more]; vorinostat [PMID 27188386].
ANKH is in a complex with RORA.